Organism: Homo sapiens
Source: TRRUST v2
Content: regulatory links found by sentence-based text mining and checked by hand

Activated targets (3):
- ABCC6 (ATP binding cassette subfamily C member 6): PMID 18850323
- CRLF1 (cytokine receptor like factor 1): PMID 14712223
- IGF2 (insulin like growth factor 2): PMID 10646861, 11284386, 11888928, 14695992, 14712223, 23023303

Targets, direction not stated (1):
- XRCC1 (X-ray repair cross complementing 1): PMID 16596326

Transcription factor: PLAG1 (PLAG1 zinc finger)
